Tetralin: biotransformation pathway (enviPath, EAWAG-BBD)

Tetralin (1,2,3,4-tetrahydronaphthalene) is a widely used organic solvent for fats, resins and waxes. It can also be found in many household products like paints, lacquers and shoe polishes. Tetralin absorbed in cells may form toxic hydroperoxides and inhibit bacterial growth in concentrations higher than 100 micromoles/liter. Due to its lipophilic nature, tetralin accumulates in cell membranes resulting in structural and functional changes ([http://www.ncbi.nlm.nih.gov/pubmed/12324329|Hernaez et al., 2002]). Camphor 5-monooxygenase from Pseudomonas putida PgG 786 and Pseudomonas stutzeri AS39 catalyzes the conversion of tetralin to (R)-1,2,3,4-tetrahydro-1-naphthol. Oxidation of the alcohol yields 1,2,3,4-tetrahydronaphthalone ([http://www.ncbi.nlm.nih.gov/pubmed/8806731|Grayson et al., 1996]). Corynebacterium sp. strain C125 is capable of growing on tetralin as a sole source of carbon. Degradation proceeds via a series of reactions involving hydroxylation, dehydrogenation, extradiol cleavage, and hydrolytic attack ([http://www.ncbi.nlm.nih.gov/pubmed/8434923|Sikkema et al., 1993]) ([http://www.ncbi.nlm.nih.gov/pubmed/12324329|Hernaez et al., 2002]). Tetralin is ultimately converted to pyruvate, an intermediary metabolite, and 7-oxoheptanoate (pimelic semialdehyde). This last compound, in Methanosarcina thermophila, can serve as a precursor to Coenzyme B ([http://www.ncbi.nlm.nih.gov/pubmed/9665716|Howell et al., 1998]).